Organism: Mus musculus

Ligands in cell-cell communication lists:
1. Amh (Anti-Muellerian hormone): listed by CellChatDB v2, LIANA mouse consensus; AMH signalling; secreted signaling; KEGG: mmu04060

Receptor: Amhr2+Bmpr1a